Organism: Salmonella choleraesuis (strain SC-B67)

Sub-pathway: L-glutamate 5-semialdehyde from L-glutamate
Step 1 of 2: Glutamate 5-kinase, gene proB (SCH_0322), UniProt Q57ST3, EC 2.7.2.11
  L-glutamate + ATP = L-glutamyl 5-phosphate + ADP [RHEA:14877]
  Location: Cytoplasm
  Evidence for the pathway: by sequence model
Step 2 of 2: Gamma-glutamyl phosphate reductase, gene proA (SCH_0323), UniProt Q57ST2, EC 1.2.1.41
  L-glutamate 5-semialdehyde + phosphate + NADP(+) = L-glutamyl 5-phosphate + NADPH + H(+) [RHEA:19541]
  Location: Cytoplasm
  Function: Catalyzes the NADPH-dependent reduction of L-glutamate 5-phosphate into L-glutamate 5-semialdehyde and phosphate. The product spontaneously undergoes cyclization to form 1-pyrroline-5-carboxylate.
  Evidence for the pathway: by sequence model

Pathway: L-proline biosynthesis (amino-acid biosynthesis) in Salmonella choleraesuis (strain SC-B67).
